Glucose-6-phosphate isomerase (gene PGI, UniProt Q6A5X5, HMDBP13128); also called GPI, Phosphoglucose isomerase, Phosphohexose isomerase, PGI, PHI

Organism: Cutibacterium acnes KPA171202
EC: 5.3.1.9
Domains: PGI (PF00342)

Reactions
Glucose 6-phosphate = Fructose 6-phosphate (experimental data)
Glucose 6-phosphate = beta-D-Glucose 6-phosphate (experimental data; R02739)
Glucose 6-phosphate = Beta-D-Fructose 6-phosphate (experimental data; R02740)
beta-D-Glucose 6-phosphate = Beta-D-Fructose 6-phosphate (experimental data; R03321)

Pathways
Amino sugar and nucleotide sugar metabolism (map00520); Biosynthesis of secondary metabolites (map01110); Carbon metabolism (map01200); glycolysis; Glycolysis / Gluconeogenesis (map00010); Microbial metabolism in diverse environments (map01120); Pentose phosphate pathway (map00030); Starch and sucrose metabolism (map00500)

Gene Ontology
Biological process: gluconeogenesis; glycolysis
Cellular component: cytoplasm
Molecular function: glucose-6-phosphate isomerase activity

References
PMID 15286373